Complex: NAA30-NAA35-NAA38 complex
Species: Homo sapiens
Database: CORUM
Description: The human NAA30-NAA35-NAA38 complex (NatC) subunits are located in the cytoplasm and associated with ribosomes. NatC knockdown induces p53-dependent cell death and growth arrest in human cell lines.
Synonyms: NatC complex; Mak3-Mak10-hMak31 complex
Functions: cytoplasm; N-terminal protein amino acid acetylation; regulation of cell cycle
Cell line: HEK293 cells
Purification: anti tag coimmunoprecipitation; imaging technique
Reference: PMID 19398576

Subunits (3):
- NAA30 (N-alpha-acetyltransferase 30, NatC catalytic subunit): N-alpha-acetyltransferase 30
- NAA35 (N-alpha-acetyltransferase 35, NatC auxiliary subunit): N-alpha-acetyltransferase 35, NatC auxiliary subunit
- NAA38 (N-alpha-acetyltransferase 38, NatC auxiliary subunit): N-alpha-acetyltransferase 38, NatC auxiliary subunit
